Pathway figure: Signalling network of proteins identified as major targets of autoantibodies in patients with unidentified ANA
Paper: Identification of new autoantibody specificities directed at proteins involved in the transforming growth factor β pathway in patients with systemic sclerosis. Guillaume Bussone, et al. Arthritis Res Ther. 2011;13(3):R74-R74. PMC3218884, Figure 4
Possible Homo sapiens genes, matched automatically to the figure's text: VIM, LMNA, RBBP4, RB1, DEK, CALR, FUS, HDAC2, PCBP2, KHSRP, HNRNPL, SOD2, PROX2, HNRNPA1

Caption: Signalling network of proteins identified as major targets of autoantibodies in patients with unidentified ANA. This schematic representation, created by using Pathway Studio software, shows the connectivity between TGF-β and HEp-2 cell proteins identified as major targets of autoantibodies in SSc patients with unidentified ANA. Protein entities belonging to different functional groups are represented as different shapes. ANA: antinuclear antibody; CALR: calreticulin; CFL1: cofilin 1; FUS: fused in sarcoma; HDAC2: histone deacetylase 2; HNRNPA1: heterogeneous nuclear ribonucleoprotein A1; HNRNPA2B1: heterogeneous nuclear ribonucleoprotein A2/B1; HNRNPL: heterogeneous nuclear ribonucleoprotein L; HSPD1: heat shock 60-kDa protein 1; KHSRP: KH-type splicing regulatory protein (far upstream element-binding protein 2); LMNA: lamin A/C; PCBP2: poly(rC)-binding protein 2; PRDX2: peroxiredoxin 2; RB1: retinoblastoma-associated protein; RBBP4: retinoblastoma-binding protein 4; SOD2: superoxide dismutase 2, mitochondrial; SSc: systemic sclerosis; STMN1: stathmin 1; TGFB1: transforming growth factor β1; TPI1: triosephosphate isomerase 1; VIM: vimentin.
